Cholesterol, Dietary
Sus scrofa, Comparative Toxicogenomics Database, MeSH D002791

Cholesterol, Dietary results in decreased expression of protein:
- BECN1 (PMID 24267781)
